Organism: Homo sapiens
Source: CollecTRI2
Regulator class: DNA-binding transcription factor
Content: signed links from curated resources and from text mining of abstracts (ExTRI2); counts in brackets are statements of an increase or a decrease

Activated targets (43):
- ABCG2 (ATP binding cassette subfamily G member 2 (JR blood group)): ExTRI2; PMID 27253631
- ACTA1 (actin alpha 1, skeletal muscle): ExTRI2; PMID 24301681
- BAG1 (BAG cochaperone 1): ExTRI2, SIGNOR, GEREDB (2 up, 0 down); PMID 18413740
- BAG3 (BAG cochaperone 3): SIGNOR (2 up, 0 down); PMID 18413740
- BAG4 (BAG cochaperone 4): SIGNOR (2 up, 0 down); PMID 18413740
- CCNB1 (cyclin B1): ExTRI2; PMID 27764816
- CCND1 (cyclin D1): ExTRI2; PMID 19567080, 27764816
- CCNE2 (cyclin E2): ExTRI2; PMID 27764816
- CELSR3 (cadherin EGF LAG seven-pass G-type receptor 3): ExTRI2; PMID 32226501
- CRHR1 (corticotropin releasing hormone receptor 1): ExTRI2; PMID 23529784
- CYP1A1 (cytochrome P450 family 1 subfamily A member 1): ExTRI2; PMID 23828038
- DNMT1 (DNA methyltransferase 1): ExTRI2 (2 up, 0 down); PMID 21990314, 15634679, 28381803, 23995857
- DNMT3A (DNA methyltransferase 3 alpha): ExTRI2; PMID 16973295
- DUX4 (double homeobox 4): ExTRI2 (3 up, 0 down); PMID 27153398, 32467133, 38021397
- FAS (Fas cell surface death receptor): ExTRI2; PMID 32088430
- FGFR2 (fibroblast growth factor receptor 2): ExTRI2; PMID 37462502
- FOXA2 (forkhead box A2): ExTRI2; PMID 25016019
- FOXO3 (forkhead box O3): ExTRI2 (2 up, 0 down); PMID 34439496
- GPAM (glycerol-3-phosphate acyltransferase, mitochondrial): ExTRI2 (2 up, 0 down); PMID 29956191, 22721968
- H2AX (H2A.X variant histone): ExTRI2; PMID 26667181
- HNF4G (hepatocyte nuclear factor 4 gamma): ExTRI2; PMID 33221743
- HOXD10 (homeobox D10): ExTRI2; PMID 34790580
- IFNG (interferon gamma): ExTRI2; PMID 35933082, 35422896
- IFNK (interferon kappa): ExTRI2; PMID 36928117
- IL6 (interleukin 6): ExTRI2; PMID 31565033
- MIR29A (microRNA 29a): ExTRI2 (2 up, 1 down); PMID 29318382, 23939044, 34439496
- MMP2 (matrix metallopeptidase 2): ExTRI2 (3 up, 1 down); PMID 27317771, 33550530, 21266537
- NCAM1 (neural cell adhesion molecule 1): ExTRI2; PMID 34820010
- PAX7 (paired box 7): ExTRI2; PMID 24333507
- POU4F1 (POU class 4 homeobox 1): ExTRI2; PMID 24333507
- PPARG (peroxisome proliferator activated receptor gamma): ExTRI2; PMID 26921464
- RAD9A (RAD9 checkpoint clamp component A): ExTRI2; PMID 32780107
- SPP1 (secreted phosphoprotein 1): ExTRI2; PMID 29024060
- SYCP3 (synaptonemal complex protein 3): ExTRI2; PMID 24333507
- TFEB (transcription factor EB): ExTRI2; PMID 37021975
- THBD (thrombomodulin): ExTRI2; PMID 35580466
- TNF (tumor necrosis factor): ExTRI2 (2 up, 0 down); PMID 31565033, 32927661
- TRPC6 (transient receptor potential cation channel subfamily C member 6): ExTRI2; PMID 32124922
- TRPM7 (transient receptor potential cation channel subfamily M member 7): ExTRI2; PMID 33891828
- UGT2B15 (UDP glucuronosyltransferase family 2 member B15): ExTRI2; PMID 32660355
- UGT2B17 (UDP glucuronosyltransferase family 2 member B17): ExTRI2; PMID 32660355
- VIM (vimentin): ExTRI2 (2 up, 0 down); PMID 35857355
- YAP1 (Yes1 associated transcriptional regulator): ExTRI2 (2 up, 0 down); PMID 31907153, 33242831

Repressed targets (206):
- ABAT: ExTRI2 (0 up, 3 down); PMID 31534049, 9344102, 10392484
- ACOT7: ExTRI2; PMID 32469171
- ACSL4: ExTRI2; PMID 16318277
- AGTR1: ExTRI2; PMID 36539461
- ALDH1A2: ExTRI2; PMID 31615043
- ALDH1A3: ExTRI2; PMID 33433838
- ALX4: ExTRI2; PMID 31093972
- ATG5: ExTRI2; PMID 32014030
- BAX: ExTRI2 (0 up, 2 down); PMID 26667181, 26607069
- BBC3: ExTRI2; PMID 26667181
- BCL2: ExTRI2 (0 up, 2 down); PMID 36267089
- BMI1: ExTRI2; PMID 34482638
- BNIP3: ExTRI2 (0 up, 2 down); PMID 28607593
- BRCA1: ExTRI2 (0 up, 2 down); PMID 22197621, 31219560, 31963223, 17071074
- BRSK1: ExTRI2; PMID 30196145
- C1orf56: ExTRI2 (0 up, 2 down); PMID 22133874
- CADM1: ExTRI2; PMID 12879017, 31171015
- CASP3: ExTRI2; PMID 37751122
- CASP8: ExTRI2 (0 up, 2 down); PMID 20398055
- CCL20: ExTRI2; PMID 33793661
- CCNB2: ExTRI2; PMID 17868378
- CCND2: ExTRI2 (1 up, 1 down); PMID 34801563, 36739439
- CD24: ExTRI2; PMID 33433838
- CD44 (CD44 molecule (IN blood group)): ExTRI2; PMID 33433838
- CDC25C: ExTRI2; PMID 16807237
- CDH1: ExTRI2, GEREDB (0 up, 7 down); PMID 18974268, 34680970, 20375073, 16887905, 27391030, 30220071, 22993570
- CDH13: ExTRI2, GEREDB (0 up, 5 down); PMID 16537533, 17631504, 29523698
- CDH5: ExTRI2; PMID 36948479
- CDK1: ExTRI2; PMID 16807237
- CDKN1A: ExTRI2 (0 up, 5 down); PMID 18544619, 15757890, 31500384, 23636939, 32382655, 27764816
- CDKN2A: ExTRI2, NTNU Curated (0 up, 8 down); PMID 21757290, 23397112, 17017004, 33717269, 31551408, 25497382, 16004934, 20416153
- CDKN2B (cyclin dependent kinase inhibitor 2B): ExTRI2 (1 up, 6 down); PMID 33601338, 21223742, 19099629, 12667347, 19545050
- CDKN3: ExTRI2; PMID 18798999
- CHEK2: ExTRI2 (0 up, 2 down); PMID 28712951
- CHFR (checkpoint with forkhead and ring finger domains): ExTRI2; PMID 12810945
- CIDEA: ExTRI2 (0 up, 2 down); PMID 37703946
- CIITA: ExTRI2 (0 up, 2 down); PMID 27720955
- CITED2: ExTRI2; PMID 25184385
- CMTM5: ExTRI2; PMID 17908965
- CREG1: ExTRI2 (0 up, 2 down); PMID 32067910
- CRH: ExTRI2; PMID 23671328
- CXCL1 (C-X-C motif chemokine ligand 1): ExTRI2; PMID 33793661
- CXCL11: ExTRI2 (0 up, 2 down); PMID 35390315
- CXCL12: ExTRI2, NTNU Curated (1 up, 6 down); PMID 17532557, 29024060, 37306827, 16568088
- CXCL8: ExTRI2; PMID 33793661
- CXCR3: ExTRI2; PMID 28100749
- CXCR4: ExTRI2, GEREDB, NTNU Curated (0 up, 3 down); PMID 19932585, 19019622
- CYB5A: ExTRI2; PMID 18798999
- DANT2: ExTRI2; PMID 34242723
- DAPK1 (death associated protein kinase 1): ExTRI2; PMID 26607069
- DCTN6: ExTRI2 (0 up, 2 down); PMID 18544619, 27764816
- DDR1: ExTRI2; PMID 34032956
- DKK2: ExTRI2; PMID 27668319
- DLC1 (DLC1 Rho GTPase activating protein): ExTRI2, NTNU Curated (0 up, 2 down); PMID 16862168
- DLEC1: ExTRI2; PMID 19156137
- DMRT2: ExTRI2; PMID 32916696
- DNMT3L (DNA methyltransferase 3 like): ExTRI2, NTNU Curated (1 up, 1 down); PMID 18544626
- DPP4: ExTRI2; PMID 36769291
- DPP6: ExTRI2, SIGNOR (0 up, 7 down); PMID 23409053
- DPPA2 (developmental pluripotency associated 2): ExTRI2; PMID 25686699
- DRD3: ExTRI2; PMID 26802971
- E2F6: GEREDB; PMID 20439742
- E4F1: ExTRI2; PMID 35340126
- EREG: ExTRI2; PMID 22056872, 22508389
- ESR1: ExTRI2 (1 up, 1 down); PMID 30511377, 26239024, 34325508, 28383555, 37881785, 28398586
- EZH2: ExTRI2; PMID 34482638
- FAM111B: ExTRI2; PMID 35864964
- FAS-AS1: ExTRI2; PMID 32088430
- FGFR3: ExTRI2, GEREDB (0 up, 3 down); PMID 18567530
- FHIT: ExTRI2; PMID 12879017
- FLI1: ExTRI2 (0 up, 2 down); PMID 36655868
- FN1: ExTRI2; PMID 34140072
- FOXO1: ExTRI2; PMID 35761036
- FOXP3: ExTRI2, IntAct (2 up, 2 down); PMID 19109157, 35422896, 23687305, 24201117, 19641188, 24944101
- FTH1: ExTRI2; PMID 32476555
- GADD45G: ExTRI2; PMID 16166418
- GATA3 (GATA binding protein 3): ExTRI2; PMID 22813746, 28387346
- GLS: ExTRI2; PMID 37263753
- GNB4: ExTRI2; PMID 30103729
- GPR151: ExTRI2; PMID 30373770
- GSTM2: ExTRI2, SIGNOR (0 up, 4 down); PMID 21246532
- HAS2: ExTRI2; PMID 24947998
- HEPACAM: ExTRI2 (0 up, 2 down); PMID 28093267
- HMGA2: ExTRI2; PMID 28502886
- HOTAIRM1: ExTRI2 (0 up, 2 down); PMID 31899212
- HOXB13: ExTRI2, SIGNOR (0 up, 6 down); PMID 22808286, 36260639, 20454457, 31815008, 30105866
- ID1: ExTRI2 (0 up, 3 down); PMID 37964494
- IGF1: ExTRI2; PMID 36010633
- IGF2: ExTRI2; PMID 26687445, 25387668
- IGFBP1: ExTRI2 (0 up, 2 down); PMID 23233487
- IL10: ExTRI2; PMID 35422896
- IL32: ExTRI2, SIGNOR, GEREDB (0 up, 4 down); PMID 20889550
- IRF8: ExTRI2, GEREDB (1 up, 2 down); PMID 19074829, 30540937
- JUP (junction plakoglobin): GEREDB, NTNU Curated; PMID 17998942
- KIT: ExTRI2 (1 up, 1 down); PMID 23903187, 23891309, 23894420
- LAMA3: ExTRI2; PMID 31557618
- LATS1: ExTRI2; PMID 31907153, 36413827
- LDHB: ExTRI2; PMID 18789002
- LEFTY1: ExTRI2; PMID 27760115
- LGALS1: ExTRI2 (1 up, 1 down); PMID 38105757
- LIN28B: ExTRI2; PMID 33418509
- MAGEA1: ExTRI2; PMID 22155245
- MAOA: ExTRI2; PMID 16318277
- MAP4K4: ExTRI2 (1 up, 1 down); PMID 31997156
- MBD3 (methyl-CpG binding domain protein 3): ExTRI2; PMID 16318277
- MCL1: ExTRI2; PMID 34783292
- MEG3: ExTRI2 (0 up, 5 down); PMID 35229028, 28440439, 24343426, 26885901, 28263966
- MET: ExTRI2; PMID 33418509
- MIR141: ExTRI2; PMID 33433838
- MIR145: ExTRI2; PMID 27725851, 25749421, 28391715
- MIR149: ExTRI2 (0 up, 2 down); PMID 35129056
- MIR200C: ExTRI2; PMID 33433838
- MIR203A: ExTRI2; PMID 33433838
- MIR30A: ExTRI2 (1 up, 1 down); PMID 32115441
- MIR34A: ExTRI2 (0 up, 6 down); PMID 34783292, 33221743
- MIR375 (microRNA 375): ExTRI2; PMID 29439669
- MIR4325: ExTRI2 (0 up, 3 down); PMID 34801563
- MIR494: ExTRI2; PMID 37480691
- MLH1: ExTRI2; PMID 29228451, 25769449
- MMP3: ExTRI2; PMID 16516860
- MMP9: ExTRI2 (0 up, 2 down); PMID 21266537, 27505431
- MTSS1: ExTRI2 (0 up, 7 down); PMID 21909138, 27181205, 26404322, 25996952
- MYH11: ExTRI2 (0 up, 2 down); PMID 34380460
- MYH6 (myosin heavy chain 6): ExTRI2; PMID 27764816
- MYOD1: ExTRI2; PMID 27764816
- MYOG: ExTRI2; PMID 27764816
- NANOG: ExTRI2 (0 up, 3 down); PMID 36333732, 26556862, 31574516, 17938196, 28805244
- NCOR1: ExTRI2 (1 up, 1 down); PMID 31565033, 32904536
- NDRG1: ExTRI2; PMID 31253870
- NDRG2: ExTRI2; PMID 25823664
- NEUROD1: ExTRI2; PMID 22207353
- NEUROG3: ExTRI2; PMID 28903350
- NLRC4: ExTRI2 (0 up, 2 down); PMID 26784358
- NOS2: ExTRI2, NTNU Curated (0 up, 2 down); PMID 15308624
- NOTCH1: ExTRI2 (1 up, 2 down); PMID 16318277, 33221743, 36317130
- NR0B2: ExTRI2; PMID 26667266
- NUDT21: ExTRI2; PMID 37737260
- PARPBP: ExTRI2; PMID 34508743
- PAX3: ExTRI2 (0 up, 2 down); PMID 24834974
- PAX6: ExTRI2 (1 up, 1 down); PMID 26879676, 32124922, 29203910
- PCDH10: ExTRI2, NTNU Curated (0 up, 2 down); PMID 16247458
- PHIP: ExTRI2; PMID 37742010
- PINK1: ExTRI2 (0 up, 2 down); PMID 36173508, 30349076
- PMAIP1: ExTRI2; PMID 26667181
- POU5F1: ExTRI2 (4 up, 1 down); PMID 31771617, 26556862, 17938196, 31574516, 20477760, 28805244
- PPARGC1A: ExTRI2 (1 up, 1 down); PMID 32409491, 19723495
- PRKCA: ExTRI2; PMID 34242723
- PRODH: ExTRI2; PMID 36755409
- PTEN (phosphatase and tensin homolog): ExTRI2 (1 up, 6 down); PMID 36653180, 27223069, 30017965, 33538241, 24138392, 31110221, 31894272
- PTGIS: ExTRI2 (1 up, 2 down); PMID 37481197, 29892223
- PTGS1: ExTRI2; PMID 28484495
- PTGS2: ExTRI2 (1 up, 1 down); PMID 32879137, 21401943, 25361568, 32780361
- PTPN2: ExTRI2 (0 up, 2 down); PMID 37462502
- PTPRR: ExTRI2; PMID 22330137
- PYCARD: ExTRI2 (0 up, 2 down); PMID 26784358
- RAB26: ExTRI2 (0 up, 2 down); PMID 36610560
- RARB: ExTRI2, GEREDB; PMID 18798999
- RASSF1: ExTRI2, GEREDB, NTNU Curated (2 up, 10 down); PMID 19854132, 12879017, 31435022, 30017965, 24001151, 26607069, 34183450, 33061956 and 1 more
- RB1 (RB transcriptional corepressor 1): ExTRI2 (0 up, 2 down); PMID 18544619, 18798999
- RBPJ: ExTRI2 (0 up, 2 down); PMID 32051335, 38051594
- RECK (reversion inducing cysteine rich protein with kazal motifs): ExTRI2, NTNU Curated (0 up, 5 down); PMID 16951151
- RICTOR: ExTRI2; PMID 26923591
- RPP14 (ribonuclease P/MRP subunit p14): ExTRI2; PMID 29156743
- RPS6KA6: ExTRI2; PMID 31413588
- RUNX2: ExTRI2 (0 up, 2 down); PMID 33177241, 25392095
- RUNX3: ExTRI2 (1 up, 2 down); PMID 32801881, 19159630, 26104385, 18848767
- SCARB1: ExTRI2 (0 up, 3 down); PMID 31733201
- SFRP1: ExTRI2 (1 up, 1 down); PMID 34140072, 31902746, 27668319
- SFRP2: ExTRI2 (0 up, 2 down); PMID 36327957, 27668319
- SHH: ExTRI2; PMID 28215635
- SLC25A31: ExTRI2, GEREDB; PMID 16051982
- SLC34A2 (solute carrier family 34 member 2): ExTRI2; PMID 32005974
- SLC6A4: ExTRI2; PMID 32446903
- SMAD7: ExTRI2 (0 up, 2 down); PMID 37072414
- SNCG: ExTRI2; PMID 16318277
- SOCS1 (suppressor of cytokine signaling 1): ExTRI2; PMID 31364725
- SOD2: ExTRI2; PMID 33099744
- SOX10: ExTRI2; PMID 25453070
- SOX11: ExTRI2; PMID 32935389
- SOX17: ExTRI2 (0 up, 2 down); PMID 36333732
- SOX2: ExTRI2; PMID 36690616
- SPAG6: ExTRI2; PMID 36398260
- SREBF1: ExTRI2; PMID 36090753
- TCERG1L: ExTRI2; PMID 24511466
- TCF3: ExTRI2 (0 up, 4 down); PMID 34175897, 26059604
- TFPI2: ExTRI2; PMID 29845195
- TFRC: ExTRI2; PMID 32476555
- TGFB1: ExTRI2; PMID 37807334, 35422896
- TIMP2: ExTRI2; PMID 31392726
- TIMP3: ExTRI2; PMID 36061358
- TMEM37: ExTRI2; PMID 36010633
- TNFRSF10B: ExTRI2 (0 up, 2 down); PMID 20398055
- TNFRSF14: ExTRI2; PMID 34380460
- TNNT2: ExTRI2; PMID 34242723
- TP53: ExTRI2 (0 up, 3 down); PMID 26942697, 27426728, 23300844, 32382655, 29290961, 25311560, 27488808
- TP63: ExTRI2; PMID 26667181
- TRAF6: ExTRI2; PMID 38039796
- TRPA1 (transient receptor potential cation channel subfamily A member 1): ExTRI2; PMID 28220825
- TWIST1: ExTRI2; PMID 37392565
- UCA1: ExTRI2; PMID 34612549
- VAV3: ExTRI2 (0 up, 2 down); PMID 28123849, 36460706
- VEGFA: ExTRI2; PMID 32983957
- WIF1: ExTRI2 (0 up, 2 down); PMID 37786775, 23939044, 27668319, 16501252
- WNT11: ExTRI2; PMID 16318277
- WNT9B: ExTRI2; PMID 31558711
- XIST: ExTRI2, GEREDB, NTNU Curated (1 up, 4 down); PMID 16769694, 14973270, 34416176, 25387668

Targets with no sign in the literature, given a negative sign by the database's default rules (73):
- ACE (angiotensin I converting enzyme): ExTRI2; PMID 31042763
- ANK1 (ankyrin 1): ExTRI2; PMID 31253192
- APC (APC regulator of Wnt signaling pathway): GEREDB; PMID 18798999
- AR (androgen receptor): ExTRI2; PMID 28381803
- ARG1 (arginase 1): ExTRI2; PMID 35725453
- ATP2A2 (ATPase sarcoplasmic/endoplasmic reticulum Ca2+ transporting 2): ExTRI2; PMID 25181347
- BDNF (brain derived neurotrophic factor): ExTRI2; PMID 27857218
- BECN1 (beclin 1): ExTRI2; PMID 31340867
- BRAF (B-Raf proto-oncogene, serine/threonine kinase): ExTRI2; PMID 36460706
- CALB1 (calbindin 1): ExTRI2; PMID 28398586
- CNR1 (cannabinoid receptor 1): ExTRI2; PMID 31534549
- CPA1 (carboxypeptidase A1): ExTRI2; PMID 16224102
- CRY2 (cryptochrome circadian regulator 2): ExTRI2; PMID 28579430
- CTAG1A (cancer/testis antigen 1A): ExTRI2; PMID 23312906
- CTH (cystathionine gamma-lyase): ExTRI2; PMID 33522955
- DLX3 (distal-less homeobox 3): ExTRI2; PMID 29604248
- ERCC6 (ERCC excision repair 6, chromatin remodeling factor): ExTRI2; PMID 27231489
- FBXW7 (F-box and WD repeat domain containing 7): ExTRI2; PMID 33042830
- FCGRT (Fc gamma receptor and transporter): ExTRI2; PMID 36602596
- FRZB (frizzled related protein): ExTRI2; PMID 34140072
- GAD1 (glutamate decarboxylase 1): ExTRI2; PMID 26515497
- GFAP (glial fibrillary acidic protein): ExTRI2; PMID 23439558
- GSTP1 (glutathione S-transferase pi 1): ExTRI2; PMID 33898523, 33199829, 30220071
- H19 (H19 imprinted maternally expressed transcript): ExTRI2; PMID 35410483, 26687445, 31029881
- HOXA5 (homeobox A5): ExTRI2; PMID 31168296
- INPPL1 (inositol polyphosphate phosphatase like 1): ExTRI2; PMID 31802101
- IRF1 (interferon regulatory factor 1): ExTRI2; PMID 36460706
- ITGA1 (integrin subunit alpha 1): ExTRI2; PMID 24018042
- ITGA2 (integrin subunit alpha 2): ExTRI2; PMID 32368389
- KLF12 (KLF transcription factor 12): ExTRI2; PMID 37290172
- KLF5 (KLF transcription factor 5): ExTRI2; PMID 33588625
- LAMA2 (laminin subunit alpha 2): ExTRI2; PMID 36241925
- MAML2 (mastermind like transcriptional coactivator 2): ExTRI2; PMID 27207652
- MDM2 (MDM2 proto-oncogene): ExTRI2; PMID 25122426
- MEF2C (myocyte enhancer factor 2C): ExTRI2; PMID 34439754
- MGMT (O-6-methylguanine-DNA methyltransferase): ExTRI2; PMID 31534549
- MIR217 (microRNA 217): ExTRI2; PMID 25703328
- MIR34C (microRNA 34c): ExTRI2; PMID 26975503
- MIR449A (microRNA 449a): ExTRI2; PMID 26975503
- MIR497HG (mir-497-195 cluster host gene): ExTRI2; PMID 36815359
- MIR6796 (microRNA 6796): ExTRI2; PMID 37978168
- MXD1 (MAX dimerization protein 1): ExTRI2; PMID 29383100
- MYH7 (myosin heavy chain 7): ExTRI2; PMID 25181347
- NKD2 (NKD inhibitor of Wnt signaling pathway 2): ExTRI2; PMID 33045317
- NOTCH3 (notch receptor 3): ExTRI2; PMID 31770532
- NR5A1 (nuclear receptor subfamily 5 group A member 1): ExTRI2; PMID 26239024
- OGG1 (8-oxoguanine DNA glycosylase): ExTRI2; PMID 27995963
- PCDH17 (protocadherin 17): ExTRI2; PMID 35688280
- PHF21B (PHD finger protein 21B): ExTRI2; PMID 25454821
- PLAU (plasminogen activator, urokinase): ExTRI2; PMID 29635374
- PLD3 (phospholipase D family member 3): ExTRI2; PMID 37978168
- PROM1 (prominin 1): ExTRI2; PMID 20196115
- PSTPIP2 (proline-serine-threonine phosphatase interacting protein 2): ExTRI2; PMID 29993036
- RASGRF1 (Ras protein specific guanine nucleotide releasing factor 1): ExTRI2; PMID 17616512
- RBP1 (retinol binding protein 1): ExTRI2; PMID 34990753
- SCD (stearoyl-CoA desaturase): ExTRI2; PMID 30777456
- SHC1 (SHC adaptor protein 1): ExTRI2; PMID 30047409
- SIRT1 (sirtuin 1): ExTRI2; PMID 32088430
- SLC2A4 (solute carrier family 2 member 4): ExTRI2; PMID 18326493, 25086780
- SNCA (synuclein alpha): ExTRI2; PMID 28807729
- SOAT1 (sterol O-acyltransferase 1): ExTRI2; PMID 35354120
- SPDEF (SAM pointed domain containing ETS transcription factor): ExTRI2; PMID 37900138
- SPI1 (Spi-1 proto-oncogene): ExTRI2; PMID 18487951
- SUN2 (Sad1 and UNC84 domain containing 2): ExTRI2; PMID 30282980
- TGFBR3 (transforming growth factor beta receptor 3): ExTRI2; PMID 29635374
- TGM3 (transglutaminase 3): ExTRI2; PMID 36356335
- THBS1 (thrombospondin 1): ExTRI2; PMID 31847842
- TRAF1 (TNF receptor associated factor 1): ExTRI2; PMID 24952347
- TSPYL5 (TSPY like 5): ExTRI2; PMID 26911678
- UQCRH (ubiquinol-cytochrome c reductase hinge protein): ExTRI2; PMID 34133843
- ZCCHC10 (zinc finger CCHC-type containing 10): ExTRI2; PMID 37052262
- ZFP42 (ZFP42 zinc finger protein): ExTRI2; PMID 28805244
- ZSWIM3 (zinc finger SWIM-type containing 3): ExTRI2; PMID 32639005

Regulator: DNMT3B (DNA methyltransferase 3 beta)
